Pathway: D-galactonate degradation
Organism: Verminephrobacter eiseniae (strain EF01-2)

Class: Carbohydrate acid metabolism

Sub-pathway: D-glyceraldehyde 3-phosphate and pyruvate from D-galactonate
Step 1 of 3: D-galactonate dehydratase, gene dgoD (Veis_3772), UniProt A1WPC7, EC 4.2.1.6
  D-galactonate = 2-dehydro-3-deoxy-D-galactonate + H2O [RHEA:18649]
  Cofactors: Mg(2+)
  Function: Catalyzes the dehydration of D-galactonate to 2-keto-3-deoxy-D-galactonate.
  Evidence for the pathway: by sequence model
